# CHMP5
Organism: Homo sapiens

Complexes listed under this subunit:
- VTA1, CHMP5 [PDB; PDB:2lxm]
- BROX x2, CHMP5 x2 [PDB; PDB:3um1, PDB:3um2, PDB:3uly, PDB:3um0]